Iron-sulfur cluster assembly 1 homolog, mitochondrial (gene ISCA1, UniProt Q9BUE6, HMDBP08675, locus 9q21.33); also called HESB-like domain-containing protein 2, Iron-sulfur assembly protein IscA, hIscA

Organism: Homo sapiens
Location: Mitochondrion
General function: Involved in structural molecule activity
Specific function: Involved in the assembly of mitochondrial iron-sulfur proteins. Probably involved in the binding of an intermediate of Fe/S cluster assembly
Domains: Fe-S_biosyn (PF01521)

Associated metabolites
Fe2+

Gene Ontology
Function: structural molecule activity; iron-sulfur cluster binding; metal cluster binding; binding
Process: metallo-sulfur cluster assembly; cofactor biosynthetic process; iron-sulfur cluster assembly; cellular biosynthetic process; biosynthetic process; metabolic process

References
PMID 14702039, PMID 15489334, PMID 15164053, PMID 17974005, PMID 15262227